MNXR185661: reaction in the MetaNetX namespace

Reaction: beta-myrcene + Reduced flavin + O2 = (4S)-(+)-ipsdienol + Flavin + H2O
Not balanced or not checked.
Compounds:
- beta-myrcene (MNXM2022; chebi:17221), C10H16, charge 0, SMILES C=CC(=C)CCC=C(C)C
- Reduced flavin (MNXM728242; seedM:cpd21035), C12H11N4O2*, charge 0, SMILES [*]N1C2=CC(C)=C(C)C=C2NC2C(=O)NC(=O)N=C21
- O2 (MNXM735438; chebi:15379), O2, charge 0, SMILES O=O
- (4S)-(+)-ipsdienol (MNXM30303; metacycM:CPD-8834), C10H16O, charge 0, SMILES C=CC(=C)C[C@H](O)C=C(C)C
- Flavin (MNXM729101; seedM:cpd11630), C12H9N4O2*, charge 0, SMILES [*]N1C2=CC(C)=C(C)C=C2N=C2C(=O)NC(=O)N=C21
- H2O (WATER; mnx:WATER), H2O, charge 0, SMILES [H]O[H]

The same reaction in each source database:
- ModelSEED rxn44321: O2 + Myrcene + Reduced flavin = H2O + H+ + Flavin + (-)-ipsdienol
